4-(1H-imidazol-4-ylmethyl)piperidine
Mus musculus, Comparative Toxicogenomics Database, MeSH C085755

4-(1H-imidazol-4-ylmethyl)piperidine results in increased activity of protein:
- Hrh3 (PMID 15735960)

Interactions in context:
- 4-(1H-imidazol-4-ylmethyl)piperidine binds to and results in increased activity of HRH3 protein (PMID 12706455)
- [4-(1H-imidazol-4-ylmethyl)piperidine binds to and results in increased activity of HRH3 protein] which results in increased transport of Calcium (PMID 12706455)
